E3 ubiquitin ligase: TRIM45 (tripartite motif containing 45)
Species: Homo sapiens
Database: UbiBrowser, known E3 ligase substrates
Description: E3 family: RING

Substrates (1):
- TAB2 (TGF-beta activated kinase 1 (MAP3K7) binding protein 2): RNF99 interacted with and degraded TAK1-binding protein (TAB) 2, a regulatory protein of the kinase TAK1, via the lysine (K)48-linked ubiquitin-proteasomal pathway on lysine 611 of TAB2, which further regulated the TLR-mediated inflammatory response.; PMID 36681779
